Reactions and enzymes of one metabolic pathway
1. 3,3'-bipyridine-2,2',5,5',6,6'-hexol + NADP+ = (E)-2,2',5,5'-tetrahydroxy-6H,6'H-[3,3'-bipyridinylidene]-6,6'-dione + NADPH + H+
   enzyme: nicotine blue oxidoreductase (EC 1.1.1.328)
   note: natural substrates
   ids: MetaCyc RXN-13069; BRENDA BR50137
2. 3,3'-bipyridine-2,2',5,5',6,6'-hexol + NAD+ = (E)-2,2',5,5'-tetrahydroxy-6H,6'H-[3,3'-bipyridinylidene]-6,6'-dione + NADH + H+
   enzyme: nicotine blue oxidoreductase (EC 1.1.1.328)
   note: natural substrates
   ids: MetaCyc RXN-13069_WOP; SABIO-RK 14930; BRENDA BR50137_WOP
3. 1-(6-hydroxypyridin-3-yl)-4-(methylamino)butan-1-one + acceptor + H2O = 1-(2,6-dihydroxypyridin-3-yl)-4-(methylamino)butan-1-one + reduced acceptor
   enzyme: 6-hydroxypseudooxynicotine dehydrogenase (EC 1.5.99.14)
   note: natural substrates, generic
   ids: KEGG R07514; MetaCyc R162-RXN; BRENDA BR50155
4. (R)-nicotine + acceptor + H2O = (R)-6-hydroxynicotine + reduced acceptor
   enzyme: nicotine dehydrogenase (EC 1.5.99.4)
   note: natural substrates, generic
   ids: MetaCyc R161-RXN; BRENDA BS370749
5. (S)-nicotine + H2O + oxidized pseudoazurin = (S)-6-hydroxynicotine + reduced pseudoazurin + H+
   enzyme: nicotine dehydrogenase (EC 1.5.99.4)
   note: natural substrates, generic
   ids: MetaCyc NICOTINE-DEHYDROGENASE-RXN
6. 6,3-dihydroxy-2-pyridinone + oxidized electron carrier = nicotine blue + reduced two electron carrier
   enzyme: no enzyme assigned
   note: natural substrates, generic
   ids: MetaCyc RXN-13068
7. 1-(2,6-dihydroxypyridin-3-yl)-4-(methylamino)butan-1-one + H2O = 2,6-dihydroxypyridine + 4-methylaminobutanoate
   enzyme: 2,6-dihydroxypseudooxynicotine hydrolase (EC 3.7.1.19)
   note: natural substrates
   ids: KEGG R07515; MetaCyc R181-RXN; SABIO-RK 13043; BRENDA BR50199
8. (R)-6-hydroxynicotine + O2 = 5-(N-methyl-4,5-dihydro-1H-pyrrol-2-yl)pyridin-2-ol + H2O2
   enzyme: (R)-6-hydroxynicotine oxidase (EC 1.5.3.6); no enzyme assigned
   note: natural substrates
   ids: MetaCyc RXN-16528; BRENDA BR51485
9. (S)-6-hydroxynicotine + O2 = 5-(N-methyl-4,5-dihydro-1H-pyrrol-2-yl)pyridin-2-ol + H2O2
   enzyme: (S)-6-hydroxynicotine oxidase (EC 1.5.3.5); no enzyme assigned
   note: natural substrates
   ids: MetaCyc RXN-16526; BRENDA BR51483
10. 2,6-dihydroxypyridine + NADH + H+ + O2 = 2,3,6-trihydroxypyridine + NAD+ + H2O
   enzyme: 2,6-dihydroxypyridine 3-monooxygenase (EC 1.14.13.10)
   note: natural substrates
   ids: KEGG R04130; MetaCyc 1.14.13.10-RXN; SABIO-RK 3851; BRENDA BR40437
11. 4-methylaminobutanoate + O2 + H2O = 4-aminobutanoate + formaldehyde + H2O2
   enzyme: 4-methylaminobutanoate oxidase (formaldehyde-forming) (EC 1.5.3.19)
   note: natural substrates
   ids: MetaCyc RXN-13067; BRENDA BR50152
12. 4-methylaminobutanoate + O2 + H2O = succinate semialdehyde + methylamine + H2O2
   enzyme: 4-methylaminobutanoate oxidase (methylamine-forming) (EC 1.5.3.21)
   note: natural substrates
   ids: MetaCyc RXN-13065; BRENDA BR50154
13. 5-(N-methyl-4,5-dihydro-1H-pyrrol-2-yl)pyridin-2-ol + H2O = 1-(6-hydroxypyridin-3-yl)-4-(methylamino)butan-1-one
   enzyme:  (EC SPONTANEOUS); (S)-6-hydroxynicotine oxidase (EC 1.5.3.5); (R)-6-hydroxynicotine oxidase (EC 1.5.3.6)
   note: natural substrates
   ids: MetaCyc RXN-16527; BRENDA BR51484
14. 2,3,6-trihydroxypyridine = 6,3-dihydroxy-2-pyridinone + H+
   enzyme: no enzyme assigned
   note: natural substrates
   ids: MetaCyc RXN-13070
15. 4-aminobutanoate + 2-oxoglutarate = succinate semialdehyde + L-glutamate
   enzyme: acetylornithine transaminase (EC 2.6.1.11) [Saccharomyces cerevisiae S288C ARG8; Escherichia coli K-12 argD; Arabidopsis thaliana WIN1; Bacillus subtilis subsp. subtilis str. 168 argD]; beta-alanine—2-oxoglutarate transaminase (EC 2.6.1.120); 4-aminobutyrate-2-oxoglutarate transaminase (EC 2.6.1.19) [Homo sapiens ABAT; Mus musculus Abat; Saccharomyces cerevisiae S288C UGA1; Escherichia coli K-12 gabT, puuE; Bacillus subtilis subsp. subtilis str. 168 gabT]; alanine transaminase (EC 2.6.1.2) [Homo sapiens GPT, GPT2; Mus musculus Gpt, Gpt2; Saccharomyces cerevisiae S288C ALT1; Escherichia coli K-12 alaA, alaC; Arabidopsis thaliana ALAAT1, ALAAT2, GGAT1, GGAT2]; (S)-3-amino-2-methylpropionate transaminase (EC 2.6.1.22) [Homo sapiens ABAT; Mus musculus Abat; Bacillus subtilis subsp. subtilis str. 168 gabT]; diamine transaminase (EC 2.6.1.29) [Escherichia coli K-12 patA]; 5-aminovalerate transaminase (EC 2.6.1.48) [Escherichia coli K-12 gabT]
   note: natural substrates
   ids: KEGG R01648; MetaCyc GABATRANSAM-RXN; SABIO-RK 1785; BRENDA BR47437
16. succinate semialdehyde + NADP+ + H2O = succinate + NADPH + H+
   enzyme: succinate-semialdehyde dehydrogenase [NAD(P)+] (EC 1.2.1.16) [Saccharomyces cerevisiae S288C UGA2; Escherichia coli K-12 sad]; succinate-semialdehyde dehydrogenase (NAD+) (EC 1.2.1.24) [Homo sapiens ALDH2, ALDH5A1; Mus musculus Aldh2, Aldh5a1; Escherichia coli K-12 puuC; Arabidopsis thaliana ALDH5F1]; 2,5-dioxovalerate dehydrogenase (EC 1.2.1.26) [Bacillus subtilis subsp. subtilis str. 168 gucD]; succinate-semialdehyde dehydrogenase (NADP+) (EC 1.2.1.79) [Escherichia coli K-12 gabD; Bacillus subtilis subsp. subtilis str. 168 gabD]; aldose reductase (EC 1.1.1.21) [Homo sapiens AKR1B1; Mus musculus Akr1b7, Akr1b8, Akr1b1; Saccharomyces cerevisiae S288C GRE3]
   note: NADH (see R00713); natural substrates
   ids: KEGG R00714; MetaCyc RXN0-5293,SUCCSEMIALDDEHYDROG-RXN; SABIO-RK 1086; BRENDA BR29388
17. 6,3-dihydroxy-2-pyridinone + H2O = 2-oxoglutaramate
   enzyme: no enzyme assigned
   note: natural substrates
   ids: MetaCyc RXN-13071
18. 2-oxoglutaramate + H2O = 2-oxoglutarate + NH3
   enzyme: 2-oxoglutaramate amidase (EC 3.5.1.111) [Bacillus subtilis subsp. subtilis str. 168 mtnU]; omega-amidase (EC 3.5.1.3) [Homo sapiens NIT2; Mus musculus Nit2; Saccharomyces cerevisiae S288C NIT3; Escherichia coli K-12 yafV; Arabidopsis thaliana NLP3]; N-methyl-2-oxoglutaramate hydrolase (EC 3.5.1.36)
   note: natural substrates
   ids: KEGG R00269; MetaCyc RXN-13072; SABIO-RK 771; BRENDA BR50321
Gene names in square brackets are Swiss-Prot proteins with that EC number.

Pathway: nicotine degradation I (pyridine pathway) (MetaCyc pathway; reactions matched in BKMS-react)